Automatic matches of the figure's words to Homo sapiens gene names (unchecked): CDH1, MTOR, CDH2

Caption: Schematic diagram of the regulatory mechanism of BB in the treatment of CAG. BB can restrain uncontrolled proliferation, migration, and invasion by regulating the PI3K-Akt pathway to inhibit CAG progression
Paper: The Therapeutic Potential of Bombyx Batryticatus for Chronic Atrophic Gastritis Precancerous Lesions via the PI3K/AKT/mTOR Pathway Based on Network Pharmacology of Blood-Entering Components. Xiaojie Wang, et al. Pharmaceuticals (Basel). 2025 Jun;18(6). PMC12195631, F8
Pathway figure: Regulatory mechanism of BB in the treatment of CAG
